Olfr685 (MGI:MGI:3030519)
GO-CAM causal activity model. Organism: Mus musculus.

Annotated activities:
- Or52l1 acts causally upstream of or within G protein-coupled receptor signaling pathway [PMID 14611657]
- Or52l1 acts causally upstream of or within sensory perception of smell [PMID 14611657]
- Or52l1 has olfactory receptor activity [PMID 14611657]
Other statements:
- Or52l1 (located in membrane) [PMID 14611657]